Curated chemical-gene interactions, Comparative Toxicogenomics Database
Organism: Peromyscus californicus

The compound results in increased expression of mRNA:
- AVP, BDNF, DNMT3A, GNRH1, KISS1 (PMID 32297422)

The compound results in decreased expression of mRNA:
- MIR153 (PMID 32297422)

Effects on cell and tissue processes:
- the compound affects social behavior (PMID 32297422)
- the compound affects vocalization behavior (PMID 32297422)

Compound: Genistein (MeSH D019833)
